Left side:
- all-trans-lycopene [lycopene]: CHEBI:15948; formula C40H56, charge 0; SMILES CC(C)=CCC/C(C)=C/C=C/C(C)=C/C=C/C(C)=C/C=C/C=C(C)/C=C/C=C(C)/C=C/C=C(\C)CCC=C(C)C
- A [hydrogen acceptor]: CHEBI:13193; formula R, charge 0; SMILES *
Right side:
- all-trans-3,4-didehydrolycopene: CHEBI:62474; formula C40H54, charge 0; SMILES CC(C)=C/C=C/C(C)=C/C=C/C(C)=C/C=C/C(C)=C/C=C/C=C(C)/C=C/C=C(C)/C=C/C=C(\C)CCC=C(C)C
- AH2 [hydrogen donor]: CHEBI:17499; formula H2R, charge 0; SMILES [H]*[H]
Reaction SMILES (left to right): CC(C)=CCC/C(C)=C/C=C/C(C)=C/C=C/C(C)=C/C=C/C=C(C)/C=C/C=C(C)/C=C/C=C(\C)CCC=C(C)C.*>>CC(C)=C/C=C/C(C)=C/C=C/C(C)=C/C=C/C(C)=C/C=C/C=C(C)/C=C/C=C(C)/C=C/C=C(\C)CCC=C(C)C.[H]*[H]
Status: approved, chemically balanced.

Enzymes curated in Swiss-Prot (1 proteins, 1 organisms):
- Neurospora crassa (strain ATCC 24698 / 74-OR23-1A / CBS 708.71 / DSM 1257 / FGSC 987): al-1, Phytoene desaturase (P21334; physiological direction left-to-right; experimental; PMID:11017770)

Literature: PMID:11017770, PMID:18812228

These participants make up RHEA:30979: all-trans-lycopene + A = all-trans-3,4-didehydrolycopene + AH2
Cross-references: MetaCyc RXN-11974; KEGG R07518
Comment: RHEA:30979 part of RHEA:30975
